# Acbd5, acyl-CoA binding domain containing 5 (Rattus norvegicus)

Lipid-related gene in the LIPID MAPS Proteome Database (LMP013287). Gene ID 307170. UniProt A0FKI7.

Alternate names: acyl-CoA-binding domain-containing protein 5; acyl-Coenzyme A binding domain containing 5;
Map Location: 17q12.3
Function: Acyl-CoA binding protein which acts as the peroxisome receptor for pexophagy but is dispensable for aggrephagy and nonselective autophagy. Binds medium- and long-chain acyl-CoA esters (By similarity)
Similarity: Belongs to the ATG37 family
Similarity: Contains 1 ACB (acyl-CoA-binding) domain
Subcellular Location: Peroxisome membrane ; Single- pass membrane protein .
GO function: fatty-acyl-CoA binding (IEA); lipid binding (IEA)
GO process: autophagy (IEA); transport (IEA)
GO component: integral component of membrane (IEA); peroxisome (IEA)
Domains: Acyl-CoA-binding protein, ACBP; Acyl-CoA-binding protein, ACBP, conserved site; FERM/acyl-CoA-binding protein, 3-helical bundle; Membrane-associated diazepam binding inhibitor